Candidate Homo sapiens genes, from OCR of the figure and alias matching: MLC1, PPA1, NPY4R, NPY4R2, PPP1R12A, AKT1, AKT2, AKT3, ROCK1, ROCK2, ILK, MAPK3, MAPK1

Caption: Potential signaling pathways involved in non-genomic relaxation of rat skeletal muscle artery in response to thyroxine. T4 induces endothelium-independent vasorelaxation due to suppression of extracellular matrix signaling, in detail: 1—contraction in response to α1-adrenoceptor agonist methoxamine increases arterial wall tension; 2—the tension activates integrin αvβ3 and downstream procontractile ERK1/2 signaling pathway which includes ILK and its targets MLCP and MLC; 3—T4 interacts with integrin αvβ3 at the site overlaying the site recognizing the extracellular matrix and, thereby, weakens the integrin signaling and methoxamine-induced contraction. Key participants of T4-induced vasorelaxation discovered in our study are shown in red. Src-kinase, ROCK and Akt also may participate in integrin-dependent signaling, but our data do not support their role in T4-induced vasorelaxation in skeletal muscle arteries. Sharp arrows show activation and blunt arrows—inhibition of the targets. α1R, α1-adrenoceptor; CaM, calmodulin; ILK, integrin-linked kinase; MLC, myosin light chain 2; MLCK, myosin light chain kinase; MLCP, myosin light chain phosphatase; MYPT1, PP1 and M20 are subunits of MLCP; ROCK, Rho-kinase.
Paper: Thyroxine Induces Acute Relaxation of Rat Skeletal Muscle Arteries via Integrin αvβ3, ERK1/2 and Integrin-Linked Kinase. Ekaterina K. Selivanova, et al. Front Physiol. 2021;12:726354. PMC8477044, F8
Pathway figure: Thyroxine Induces Acute Relaxation of Rat Skeletal Muscle Arteries via Integrin AvB3, ERK1/2 and Integrin-Linked Kinase
